EC 3.1.16.1: spleen exonuclease

Other names: 3'-exonuclease; spleen phosphodiesterase
Class: Hydrolases (EC 3.-.-.-) > Acting on ester bonds (EC 3.1.-.-) > Exonucleases active with either ribo- or deoxyribonucleic acids and producing 3'-phosphomonoesters (EC 3.1.16.-)
Reaction catalysed:
- Exonucleolytic cleavage in the 5'- to 3'-direction to yield nucleoside 3'-phosphates
Comments:
- Preference for single-stranded substrate.
- Similar enzymes: Lactobacillus acidophilus nuclease, Bacillus subtilis nuclease, salmon testis nuclease.
- Formerly EC 3.1.4.18.

Swiss-Prot proteins (10 in 8 organisms):
- Bos taurus (Bovine): PLD3 (Q2KJJ8)
- Homo sapiens (Human): PLD3 (Q8IV08), PLD4 (Q96BZ4)
- Macaca fascicularis (Crab-eating macaque) (Cynomolgus monkey): PLD3 (Q4R583)
- Mus musculus (Mouse): Pld3 (O35405), Pld4 (Q8BG07)
- Pongo abelii (Sumatran orangutan) (Pongo pygmaeus abelii): PLD3 (Q5R4Y7)
- Rattus norvegicus (Rat): Pld3 (Q5FVH2)
- Xenopus laevis (African clawed frog): pld3 (Q6PB03)
- Xenopus tropicalis (Western clawed frog) (Silurana tropicalis): pld3 (Q640B3)
